a 7(1)-hydroxybacteriochlorophyllide d (cpd37961) in ModelSEED biochemistry

formula C31H27MgN4O5R2, charge -1; SMILES *CC1=C(CO)C2=[N+]3C1=Cc1c(*)c4c5[n]1[Mg-2]31[n]3c(c(C)c(C(C)O)c3=C2)=CC2=[N+]1C(=C5CC4=O)[C@@H](CCC(=O)[O-])[C@@H]2C

Synonyms: 7-hydroxybacteriochlorophyllide d(1-)

ChEBI 139240

Formed in:
- H2O + S-Adenosyl-L-methionine + a bacteriochlorophyllide d <=> L-Methionine + H+ + 5'-Deoxyadenosine + a 7(1)-hydroxybacteriochlorophyllide d (rxn53972)
Consumed in:
- H2O + S-Adenosyl-L-methionine + a 7(1)-hydroxybacteriochlorophyllide d <=> L-Methionine + H+ + 5'-Deoxyadenosine + a 7(1),7(1)-dihydroxybacteriochlorophyllide d (rxn53973)